iNF517: Biomass and maintenance functions
Organism: Lactococcus lactis subsp. cremoris MG1363
3 reactions.

- 0.0064 Polysaccharide units Lactis specific + 0.00074 DNA composition lactis specific + 0.00015 Lipoteichoic acid n16 with 0 38 ala and 062 gal + 0.119 Peptidoglycan + 0.004201 Protein for biomass lactis specific v3 + 0.00329 RNA biosynthesis lactis + 39.4 ATP + 0.000138 Cardiolipin lactis specific + 0.0002 CoA + 9.6e-05 Diglucosyl 1 2 diacylglycerol + 39.4 H2O + 1.3e-05 1 lysyl phosphatidyl glycerol lactis specific + 1.3e-05 Monoglucosyl 1 2 diacylglycerol + 0.002 NAD+ + 6.1e-05 Phospatidylglycerol Lactis specific + 1e-05 5,6,7,8-Tetrahydrofolate + 1e-05 Thiamine diphosphate + 0.0002 Undecaprenyl diphosphate → 39.4 ADP + 39.4 H+ + 39.4 Phosphate in the cytosol. Biomass equation LLA specific, no gene assigned.
- 0.0064 Polysaccharide units Lactis specific + 0.00074 DNA composition lactis specific + 0.00015 Lipoteichoic acid n16 with 0 38 ala and 062 gal + 0.119 Peptidoglycan + 0.004201 Protein for biomass lactis specific v3 + 0.00329 RNA biosynthesis lactis + 0.000138 Cardiolipin lactis specific + 0.0002 CoA + 9.6e-05 Diglucosyl 1 2 diacylglycerol + H2O + 1.3e-05 1 lysyl phosphatidyl glycerol lactis specific + 1.3e-05 Monoglucosyl 1 2 diacylglycerol + 0.002 NAD+ + 6.1e-05 Phospatidylglycerol Lactis specific + 1e-05 5,6,7,8-Tetrahydrofolate + 1e-05 Thiamine diphosphate + 0.0002 Undecaprenyl diphosphate → in the cytosol. Biomass equation LLA specific, no gene assigned. Closed in the default model.
- ATP + H2O → ADP + H+ + Phosphate in the cytosol. ATP maintenance requirement (EC 3.6.1.5, 3.6.3.34, 3.6.3.20, 3.6.3.53, 3.6.3.8, 3.6.3.32, 3.6.4.12, 3.6.3.48, 3.6.3.40, 3.6.3.9, 3.6.3.23, 3.6.3.22, 3.6.3.54, 3.6.3.1, 3.6.1.8, 3.6.3.29, 3.6.3.17, 3.6.3.50, 3.6.3.39, 3.6.3.19, 3.6.3.4, 3.6.3.35, 3.6.3.16, 3.6.4.4, 3.6.3.37, 3.6.4.8, 3.6.3.31, 3.6.3.6, 3.6.4.5, 3.6.3.52, 3.6.3.2, 3.6.3.14, 3.6.3.51, 3.6.3.25, 3.6.3.38, 3.6.3.33, 3.6.3.43, 3.6.4.10, 3.6.4.13, 3.6.3.3, 3.6.3.10, 3.6.3.24, 3.6.3.44, 3.6.3.15, 3.6.3.5, 3.6.1.3, 3.6.1.15, 3.6.4.2, 3.6.4.3, 3.6.3.42, 3.6.3.11, 3.6.3.28, 3.6.3.30, 3.6.4.1, 3.6.4.11, 3.6.3.47, 3.6.4.6, 3.6.3.36, 3.6.3.21, 3.6.3.12, 3.6.3.18, 3.6.3.26, 3.6.3.27, 3.6.3.7, 3.6.4.9, 3.6.4.7, 3.6.3.46, 3.6.3.41, 3.6.3.49), no gene assigned.